HSPC proliferation mediated by redox state enabled by gja5b Drer
GO-CAM causal activity model. Organism: Danio rerio.

Activities:
1. activity of gja5b [PMID 34301940]
   is causally upstream of or within cellular response to redox state [PMID 34301940]

2. activity of gja5b [PMID 34301940]
   is causally upstream of or within hematopoietic stem cell proliferation [PMID 34301940]

3. activity of ifi30a [PMID 34301940]
   is causally upstream of or within cell redox homeostasis [PMID 34301940]

4. activity of ifi30a [PMID 34301940]
   is causally upstream of or within hematopoietic stem cell proliferation [PMID 34301940]

5. activity of gja5b [PMID 34301940]
   is causally upstream of or within hematopoietic stem cell homeostasis [PMID 34301940]

6. activity of gja5b [PMID 34301940]
   is causally upstream of or within cell redox homeostasis [PMID 34301940]

Gene products: gja5b, ifi30a